Regulon: Zur regulon
Species: Pseudomonas entomophila L48
Database: RegPrecise 3
Biological process: Zinc homeostasis
Effector: Zinc ion, (Zn2+)
Regulator family: FUR
Regulator locus tag: PSEEN0072
Regulog: Zur - Pseudomonadaceae
Regulator type: Transcription factor
Regulation mode: repressor
Size: 16 genes in 9 operons
Method: comparative genomics reconstruction; positions are relative to the first gene's start codon

Regulated operons:
Operon rpmE2
  Site: AGTATGTTATAAAGTATCACTTT at -43 (score 5.2)
  rpmE2 (PSEEN1181): LSU ribosomal protein L31p
Operon omr
  Site: GATACGTTATAAAGTAACAACAA at -51 (score 5.1)
  omr (PSEEN1173): Zinc-regulated outer membrane receptor
Operon yciC-PF08856-yciC2
  Sites: AAATTGTATTGTTATAATATAAC at -70 (score 4.6); GTATTGTTATAATATAACATTGC at -65 (score 5.9)
  yciC (PSEEN5513): Putative metal chaperone, GTPase of COG0523 family
  PF08856 (PSEEN5512): hypothetical protein
  yciC2 (PSEEN5511): Putative metal chaperone, GTPase of COG0523 family
Operon can-pyrC2-dksA2
  Site: TAAATGTTATAATATAACAATTG at -52 (score 5.4)
  can (PSEEN3120): Carbonic anhydrase (EC 4.2.1.1)
  pyrC2 (PSEEN3119): Dihydroorotase (EC 3.5.2.3)
  dksA2 (PSEEN3118): C4-type zinc finger protein, DksA/TraR family
Operon PA4838
  Site: AAAAAGATATAAGATAACATTTC at -62 (score 5.3)
  PA4838 (PSEEN2389): membrane protein-like protein
Operon PA5537-folE2
  Site: GCAATGTTATATTATAACAATAC at -67 (score 5.4)
  PA5537 (PSEEN5514): hypothetical protein
  folE2 (PSEEN5515): GTP cyclohydrolase I (EC 3.5.4.16) type 2
Operon zbp
  Site: AAGTTGTTATAACATTACCAAAT at -50 (score 5.6)
  zbp (PSEEN0582): Predicted zinc-binding protein
Operon zur-znuC-znuB
  Site: AACAGGTAACATAATAACGTCTC at -44 (score 4.2)
  zur (PSEEN0072): Zinc uptake regulation protein ZUR
  znuC (PSEEN0071): Zinc ABC transporter, ATP-binding protein ZnuC
  znuB (PSEEN0070): Zinc ABC transporter, inner membrane permease protein ZnuB
Operon znuA
  Site: GAGACGTTATTATGTTACCTGTT at -45 (score 4.7)
  znuA (PSEEN0073): Zinc ABC transporter, periplasmic-binding protein ZnuA
